# UDP-2-N,3-O-bis[(3R)-3-hydroxyacyl]-alpha-D-glucosamine
KEGG compound C22410

Properties:
* Formula: C21H31N3O20P2R2

Reactions:
* (3R)-3-Hydroxyacyl-[acyl-carrier protein] + UDP-3-O-[(3R)-3-hydroxyacyl]-alpha-D-glucosamine <=> UDP-2-N,3-O-bis[(3R)-3-hydroxyacyl]-alpha-D-glucosamine + Acyl-carrier protein (R12803, EC 2.3.1.191)

Classification:
* Lipids > SL  Saccharolipids > SL01 Acylaminosugars > SL0102 Diacylaminosugars

Comment:
* Generic compound in reaction hierarchy

Cross-references:
* PubChem: 497619770
